Regulon: T-box(Met) regulon
Species: Leuconostoc mesenteroides subsp. mesenteroides ATCC 8293
Database: RegPrecise 3
Biological process: Amino acid metabolism
Effector: Met-tRNA
Regulator family: RF00230
Regulog: T-box(Met) - Lactobacillaceae
Regulator type: RNA regulatory element
Size: 20 genes in 6 operons
Method: comparative genomics reconstruction; positions are relative to the first gene's start codon

Regulated operons:
Operon mdh-LEUM_0116
  Element: CAAAAACTTTGAAAA... at -320 (score 92.4)
  mdh (LEUM_0115): Predicted metal-dependent hydrolase
  LEUM_0116: Amino acid transporter
Operon metQ-metQ-hmrB-metN-metP
  Element: CGAAAACAAATTGAA... at -388 (score 76.4)
  metQ (LEUM_0431): Methionine ABC transporter substrate-binding protein
  metQ (LEUM_0430): Methionine ABC transporter substrate-binding protein
  hmrB (LEUM_0429): N-acyl-L-amino acid amidohydrolase
  metN (LEUM_0428): Methionine ABC transporter ATP-binding protein
  metP (LEUM_0427): Methionine ABC transporter permease protein
Operon metF-metE
  Element: GTTTTATACGAAGAA... at -500 (score 84.2)
  metF (LEUM_1795): 5,10-methylenetetrahydrofolate reductase (EC 1.5.1.20)
  metE (LEUM_1794): 5-methyltetrahydropteroyltriglutamate--homocysteine methyltransferase (EC 2.1.1.14)
Operon metE2-LEUM_1800-metY
  Element: TATTTTAACAAAGAA... at -378 (score 71.5)
  metE2 (LEUM_1801): Methionine synthase II, vitamin-B12 independent (EC 2.1.1.14)
  LEUM_1800: hypothetical protein
  metY (LEUM_1799): O-acetylhomoserine sulfhydrylase (EC 2.5.1.49) / O-succinylhomoserine sulfhydrylase (EC 2.5.1.48)
Operon metA-metI-metC-metE2
  Element: AATATAAACGTTGAA... at -354 (score 88.9)
  metA (LEUM_1806): Homoserine O-succinyltransferase (EC 2.3.1.46)
  metI (LEUM_1805): Cystathionine gamma-synthase (EC 2.5.1.48)
  metC (LEUM_1804): Cystathionine beta-lyase
  metE2 (LEUM_1803): Methionine synthase II, vitamin-B12 independent (EC 2.1.1.14)
Operon hcp-mtsA-mtsB-mtsC
  Element: ATTAAAATCGTTGAA... at -283 (score 75.1)
  hcp (LEUM_1975): hypothetical protein
  mtsA (LEUM_1974): Substrate-specific component MtsA of methionine-regulated ECF transporter
  mtsB (LEUM_1973): Duplicated ATPase component MtsB of energizing module of methionine-regulated ECF transporter
  mtsC (LEUM_1972): Transmembrane component MtsC of energizing module of methionine-regulated ECF transporter
